NUP155: pathway-derived functional interactions
Reactome functional interaction network. Organism: Homo sapiens.

NUP155 acts on [activation, catalysis, same complex, shared input] KPNB1, RAN.
NUP155 acts on [activation, catalysis] KPNA1.
NUP155 acts on [activation, same complex, shared input] ALYREF, CASC3, EIF4A3, MAGOH, MAGOHB, NCBP1, NCBP2, NXF1, NXF2, NXT1, POLDIP3, RBM8A, RNPS1, SRRM1, UPF3B, XPO1.
NUP155 acts on [activation, shared input] CDC40, CHTOP, DHX38, SARNP, SLU7, SRSF1, SRSF11, SRSF2, SRSF3, SRSF4, SRSF5, SRSF6, SRSF7, SRSF9, THOC1, THOC2, THOC3, THOC5, THOC6, THOC7, U2AF1, U2AF1L4, U2AF2, ZC3H11A.
NUP155 acts on [activation] CPSF1, CPSF2, CPSF3, CPSF4, DDX20, EIF4E, FIP1L1, GEMIN2, GEMIN4, GEMIN5, GEMIN6, GEMIN7, GEMIN8, PHAX, SLBP, SMN1, SNRPB, SNRPD1, SNRPD2, SNRPD3, SNRPE, SNRPF, SNRPG, SNUPN, SYMPK, WDR33.
NUP155 acts on [catalysis, same complex, shared input] RANBP2.
NUP155 acts on [catalysis, same complex] UBE2I.
NUP155 acts on [catalysis, same reaction] KPNA2.
NUP155 acts on [catalysis] AGO2, AURKB, BIRC5, CDCA8, GCK, GCKR, HDAC4, HIKESHI, HNRNPC, HSPA1B, INCENP, IPO8, KPNA3, KPNA4, KPNA5, KPNA7, MDM2, PML, SP100, SUMO1, SUMO2, SUMO3, TOP2A, XPOT.
NUP155 inhibits (-) [inhibition] IRF3, IRF7.
NUP155 is acted on by [catalysis] CCNB1, CCNB2, CDK1, NEK6, NEK9.
NUP155 is functionally linked, without direction, to [same complex, shared input] AAAS, AHCTF1, BANF1, HMGA1, NDC1, NPM1, NUP107, NUP133, NUP153, NUP160, NUP188, NUP205, NUP210, NUP214, NUP35, NUP37, NUP42, NUP43, NUP50, NUP54, NUP58, NUP62, NUP85, NUP88, NUP93, NUP98, POM121, POM121C, PSIP1, RAE1, SEC13, SEH1L, TPR.
NUP155 is functionally linked, without direction, to [same complex] RANGAP1.
NUP155 is functionally linked, without direction, to [same reaction] GLE1, PIAS3.
NUP155 is functionally linked, without direction, to [shared input] DYNC1H1, DYNC1I1, DYNC1I2, DYNC1LI1, DYNC1LI2, DYNLL1, DYNLL2.
NUP155 is inhibited by (-) [inhibition] ISG15.